Pathway figure: Regulatory effect of traditional Chinese medicines on signaling pathways of process from chronic atrophic gastritis to gastric cancer
Paper: Regulatory effect of traditional Chinese medicines on signaling pathways of process from chronic atrophic gastritis to gastric cancer. Xinnan Liu, et al. Chin Herb Med. 2022 Jan;14(1):5-19. PMC9476726, F4
Possible Homo sapiens genes, matched automatically to the figure's text: GSK3B, CTNNB1, ZNRF3, APC

Caption: Interaction of key factors upstream and downstream in Wnt signaling pathway.
